Pathway: acetyl-CoA biosynthesis
Organism: Sulfurimonas denitrificans (strain ATCC 33889 / DSM 1251) (Thiomicrospira denitrificans (strain ATCC 33889 / DSM 1251))

Class: Metabolic intermediate biosynthesis

Sub-pathway: acetyl-CoA from acetate
Step 1 of 2: Acetate kinase, gene ackA (Suden_0056), UniProt Q30UJ4, EC 2.7.2.1
  acetate + ATP = acetyl phosphate + ADP [RHEA:11352]
  Cofactors: Mg(2+), Mn(2+)
  Location: Cytoplasm
  Function: Catalyzes the formation of acetyl phosphate from acetate and ATP. Can also catalyze the reverse reaction.
  Evidence for the pathway: by sequence model
